horhammericine (cpd38525) in ModelSEED biochemistry

formula C21H25N2O4, charge 1; SMILES COC(=O)C1=C2Nc3ccccc3[C@@]23CC[NH+]2C[C@@H]4O[C@@H]4[C@@]([C@@H](C)O)(C1)[C@H]23; InChIKey QVNXPWJNUKKMHP-JJGNIUBRSA-O

Synonyms: horhammericine(1+)

ChEBI 144375

Formed in:
- O2 + lochnericine + reduced [NADPH--hemoprotein reductase] <=> H2O + H+ + horhammericine + oxidized [NADPH--hemoprotein reductase] (rxn54977)
Consumed in:
- Acetyl-CoA + horhammericine <=> CoA + 19-O-acetylhorhammericine (rxn54982)